Organism: Homo sapiens

Ligands in cell-cell communication lists:
UTS2 (Urotensin-2): listed by Baccin 2019 (via LIANA), CellChatDB (via LIANA), CellChatDB v2, CellPhoneDB (via LIANA), CellPhoneDB v5, CellTalkDB, Cellinker (via LIANA), ConnectomeDB2025, Guide to Pharmacology (via LIANA), HPMR (via LIANA), LIANA consensus, LRdb, NicheNet v1, NicheNet v2, OmniPath ligrecextra, Pavlicev 2017, Qiao 2014, Ramilowski 2015, connectomeDB2020, iTALK; UTS2 signalling; secreted signaling; KEGG: hsa04080; Signaling by Urocortin/Urotensin; ligand-receptor; secreted ligand; literature supported; stimulation; PMID 10499587, 17931747, 15109617, 11976263, 12238917, 15852036, 10581185, 14550283, 10559967, 10548501
UTS2B (Urotensin-2B): listed by Baccin 2019 (via LIANA), CellChatDB (via LIANA), CellChatDB v2, CellPhoneDB (via LIANA), CellPhoneDB v5, CellTalkDB, Cellinker (via LIANA), ConnectomeDB2025, Guide to Pharmacology (via LIANA), LIANA consensus, LRdb, NicheNet v1, NicheNet v2, OmniPath ligrecextra, Pavlicev 2017, Qiao 2014, Ramilowski 2015, connectomeDB2020, iTALK; UROTENSIN signalling; secreted signaling; Signaling by Urocortin/Urotensin; ligand-receptor; secreted ligand; literature supported; stimulation; PMID 31556942, 14550283, 11015293, 17628210, 18710417
(-)-Morphine: listed by MetaLinksDB; metabolite binding; score 440
2-Arachidonyl Glycerol ether: listed by MetaLinksDB; metabolite binding; score 205
AGT (Angiotensinogen): listed by NicheNet v1; predicted
ANXA1 (Annexin A1): listed by NicheNet v1; predicted
APP (Amyloid-beta precursor protein): listed by NicheNet v1; predicted
AVP (Vasopressin-neurophysin 2-copeptin): listed by NicheNet v1; predicted
Acetaldehyde: listed by MetaLinksDB; metabolite binding; score 322
Acetylcholine: listed by MetaLinksDB; metabolite activation; score 921
Adenosine: listed by MetaLinksDB; metabolite binding; score 237
Alfentanil: listed by MetaLinksDB; metabolite binding; score 273
Amitriptyline: listed by MetaLinksDB; metabolite binding; score 286
Amoxapine: listed by MetaLinksDB; metabolite binding; score 214
Amphetamine: listed by MetaLinksDB; metabolite binding; score 275
Anandamide: listed by MetaLinksDB; metabolite binding; score 211
CCK (Cholecystokinin): listed by NicheNet v1; predicted
Carvedilol: listed by MetaLinksDB; metabolite binding; score 274
Chlorpromazine: listed by MetaLinksDB; metabolite binding; score 267
Ciprofloxacin: listed by MetaLinksDB; metabolite binding; score 282
Clenbuterol: listed by MetaLinksDB; metabolite binding; score 276
Cyclohexylamine: listed by MetaLinksDB; metabolite binding; score 307
D-Mannose: listed by MetaLinksDB; metabolite binding; score 322
Desipramine: listed by MetaLinksDB; metabolite binding; score 280
Dopamine: listed by MetaLinksDB; metabolite binding; score 274
EDN1 (Endothelin-1): listed by NicheNet v1; predicted
EDN2 (Endothelin-2): listed by NicheNet v1; predicted
EDN3 (Endothelin-3): listed by NicheNet v1; predicted
F2 (Prothrombin): listed by NicheNet v1; predicted
GAST (Gastrin): listed by NicheNet v1; predicted
GCG (Pro-glucagon): listed by NicheNet v1; predicted
GHRL (Appetite-regulating hormone): listed by NicheNet v1; predicted
GNRH1 (Progonadoliberin-1): listed by NicheNet v1; predicted
GRP (Gastrin-releasing peptide): listed by NicheNet v1; predicted
Glycine: listed by MetaLinksDB; metabolite binding; score 283
HCRT (Hypocretin neuropeptide precursor): listed by NicheNet v1; predicted
Histamine: listed by MetaLinksDB; metabolite binding; score 935; metabolite activation
KISS1 (Metastasis-suppressor KiSS-1): listed by NicheNet v1; predicted
KNG1 (Kininogen-1): listed by NicheNet v1; predicted
NMB (Neuromedin-B): listed by NicheNet v1; predicted
NMS (Neuromedin-S): listed by NicheNet v1; predicted
NMU (Neuromedin-U): listed by NicheNet v1; predicted
NPFF (Pro-FMRFamide-related neuropeptide FF): listed by NicheNet v1; predicted
NPS (Neuropeptide S): listed by NicheNet v1; predicted
NTS (Neurotensin/neuromedin N): listed by NicheNet v1; predicted
Norepinephrine: listed by MetaLinksDB; metabolite binding; score 922
Nortriptyline: listed by MetaLinksDB; metabolite binding; score 286
OXT (Oxytocin-neurophysin 1 proprotein): listed by NicheNet v1; predicted
Oxymetazoline: listed by MetaLinksDB; metabolite binding; score 270
PA(16:0/16:0): listed by MetaLinksDB; metabolite binding; score 322
PE(16:0/16:0): listed by MetaLinksDB; metabolite binding; score 322
PMCH (Pro-MCH): listed by NicheNet v1; predicted
PROK1 (Prokineticin-1): listed by NicheNet v1; predicted
PROK2 (Prokineticin-2): listed by NicheNet v1; predicted
Palmitic acid: listed by MetaLinksDB; metabolite binding; score 945; metabolite activation
Polyoxyethylene 40 monostearate: listed by MetaLinksDB; metabolite binding; score 287
Prazosin: listed by MetaLinksDB; metabolite binding; score 366
Prostaglandin E1: listed by MetaLinksDB; metabolite binding; score 271
Prostaglandin E2: listed by MetaLinksDB; metabolite binding; score 928
QRFP (Orexigenic neuropeptide QRFP): listed by NicheNet v1; predicted
Retinal: listed by MetaLinksDB; metabolite binding; score 322
SAA1 (Serum amyloid A-1 protein): listed by NicheNet v1; predicted
Serotonin: listed by MetaLinksDB; metabolite binding; score 928
TAC1 (Protachykinin-1): listed by NicheNet v1; predicted
TAC3 (Tachykinin-3): listed by NicheNet v1; predicted
TRH (Pro-thyrotropin-releasing hormone): listed by NicheNet v1; predicted
Tamsulosin: listed by MetaLinksDB; metabolite binding; score 325
Thioproperazine: listed by MetaLinksDB; metabolite binding; score 275
Thromboxane A2: listed by MetaLinksDB; metabolite inhibition; score 921
Thymidine: listed by MetaLinksDB; metabolite binding; score 205
Trazodone: listed by MetaLinksDB; metabolite binding; score 209
Trehalose: listed by MetaLinksDB; metabolite binding; score 322
Uridine 5'-diphosphate: listed by MetaLinksDB; metabolite binding; score 917
Valsartan: listed by MetaLinksDB; metabolite binding; score 417; metabolite activation
XCL1 (Lymphotactin): listed by NicheNet v1; predicted
XCL2 (Cytokine SCM-1 beta): listed by NicheNet v1; predicted
beta-Ionone: listed by MetaLinksDB; metabolite binding; score 322

Receptor: UTS2R
Protein name: Urotensin-2 receptor